Organism: Prochlorococcus marinus (strain MIT 9515)

Sub-pathway: D-glyceraldehyde 3-phosphate and beta-D-fructose 6-phosphate from D-ribose 5-phosphate and D-xylulose 5-phosphate (non-oxidative stage)
Step 2 of 3: Transaldolase, gene tal (P9515_05831), UniProt A2BVI1, EC 2.2.1.2
  D-sedoheptulose 7-phosphate + D-glyceraldehyde 3-phosphate = D-erythrose 4-phosphate + beta-D-fructose 6-phosphate [RHEA:17053]
  Location: Cytoplasm
  Evidence for the pathway: by sequence model

Pathway: pentose phosphate pathway (carbohydrate degradation) in Prochlorococcus marinus (strain MIT 9515).
